Simplified picture illustrating some examples of how microorganisms promote the cancer
Role of gut microbiota-immunity axis in patients undergoing surgery for colorectal cancer: Focus on short and long-term outcomes. Ilenia Bartolini, et al. World J Gastroenterol. 2020 May 28;26(20):2498-2513. PMC7265137, F3

Simplified picture illustrating some examples of how microorganisms promote the cancer. Bacteroides fragilis can cause the induction of Th17-type immune response with upregulation of signal transducer and transcription-3. Moreover, some subtypes of Bacteroides fragilis can secrete the toxin EBTF that can cause cancer in different ways: (1) Through direct DNA damage; (2) By Treg cells, which in presence of EBTF, seem to promote cancer progression through Th17 expansion[]; and (3) Through the stimulation of the cleavage of E-cadherin which causes cellular proliferation and intestinal barrier breakage[]. Nonetheless, B. fragilis can promote an inflammatory response inducing the signaling NF-κB pathway[]. The particular group of polyketide synthase (pks) positive Escherichia coli (E. coli pks+) maintained a genomic island called “pks”. These bacteria can produce the genotoxin “colibactin”, that is able to induce direct DNA damage and, consequently, to increase the frequency of gene mutations[,]. Fusobacterium nucleatum can activate the β-catenin signal pathway causing cellular proliferation as consequence of the bindings between the bacterial adhesin FadA and E-cadherin which is located on the cells of the intestinal epithelium[]. Furthermore, it is related to an increased production of some pro-cancer cytokines, such as TNF-α, IL-6, IL-12 and IL-17. STAT3: Signal transducer and transcription-3; ETBF: Enterotoxigenic Bacteroides fragilis; E. coli: Escherichia coli; F. nucleatum: Fusobacterium nucleatum.

Automatic matches of the figure's words to Homo sapiens gene names (unchecked): TH, STAT3, IL1B, CTNNB1, CDH1
